Organism: Homo sapiens
Source: Vesiclepedia, tissue

Members (912):
1. AARS1, ABCC1, ABCE1, ABCF1, ABCF3, ABHD11, ABI1, ACACA, ACACB, ACADM, ACAT1, ACAT2, ACLY, ACO1, ACOT7, ACSL3, ACTA1, ACTB, ACTBL2, ACTG1, ACTN1, ACTN2, ACTN3, ACTN4, ACTR1A, ACTR2, ADAM10, ADAM15, ADD1, ADGRG4, ADK, ADPRS, ADSS2, AGL, AHCY, AHCYL2, AHNAK, AHSA1, AIFM2, AIMP1, AK1, AK2, AK4, AKR1A1, AKR1B1, AKR1E2, AKR7A2, ALDH18A1, ALDH1A3, ALPG
2. ALPP, ANP32E, ANXA1, ANXA11, ANXA2, ANXA3, ANXA4, ANXA5, AP1M1, AP1M2, AP2A1, AP2A2, AP2B1, API5, APMAP, APRT, ARAP3, ARF1, ARF4, ARHGAP33, ARHGDIA, ARHGDIB, ARID5B, ARL1, ARL3, ARPC1B, ARPC2, ARPC4, ATAD3A, ATAD3B, ATAD3C, ATP10A, ATP12A, ATP2A2, ATP2A3, ATP4A, ATP5F1A, ATP5F1B, ATP5F1C, ATP5F1D, ATP5MG, ATP5PD, ATP5PO, ATP6AP1, ATP6AP2, ATP6V1A, ATP6V1E1, B2M, B4GALT1, B4GALT4
3. B4GALT5, BAIAP2, BASP1, BCCIP, BLMH, BLVRA, BMP15, BPNT1, BPNT2, BROX, BTF3, BUB3, C8orf33, CAB39L, CALM1, CALM2, CALM3, CAP1, CAPG, CAPN1, CAPN2, CAPNS1, CAPRIN1, CAPZA2, CAPZB, CAV1, CBR1, CBX3, CCT2, CCT6A, CCT6B, CCT8, CD109, CD44, CD59, CD68, CD81, CD9, CDC42, CDCP1, CDK1, CDK12, CDK14, CDK18, CDK2, CFL1, CHMP4B, CHMP6, CHP1, CHST14
4. CIAO1, CKAP4, CKB, CKMT1A, CLDN3, CLIC1, CLINT1, CLPX, CLSTN1, CLTA, CLTC, CLTCL1, CLU, CMPK1, COASY, COL12A1, COL17A1, COL4A2, COPA, COPB1, COPB2, COPE, COPS3, COPS4, COPS8, COPZ1, COQ6, COTL1, CPNE3, CPOX, CPSF6, CPSF7, CRIP2, CS, CSDE1, CSE1L, CSNK2A2, CSNK2B, CSTB, CTNNA1, CTNNA2, CTNND1, CTSD, CTSZ, CUTA, CYC1, CYRIB, DAD1, DAG1, DCAF7
5. DDT, DDX18, DDX39B, DDX6, DDX60, DEK, DERA, DERL1, DHCR24, DHX9, DIP2B, DIRAS2, DLST, DNAAF5, DNAJA1, DNAJA2, DNAJB1, DNAJC13, DNAJC3, DNM2, DPP3, DPY30, DSG3, DSP, DSTN, DTYMK, DYNLL1, ECH1, ECHS1, ECM1, ECPAS, EEF1A1, EEF1D, EEF1E1, EFHD2, EHD3, EHD4, EHHADH, EIF1AY, EIF2A, EIF2B2, EIF2S1, EIF3C, EIF3I, EIF3J, EIF3K, EIF3M, EIF4A2, EIF4A3, EIF5A
6. EIF6, ELOB, ENO1, ENO2, ENO3, EPB41L1, EPCAM, EPHB2, EPRS1, ERBB2, ERG28, ERLIN1, ERO1A, ERP29, ERP44, ESD, ESRP1, ESYT1, ETF1, ETFA, ETHE1, EXOSC3, EXOSC6, FAM3C, FARSA, FASN, FBLN1, FDFT1, FEN1, FGFBP1, FGFR3, FGR, FLNA, FLNB, FLNC, FLOT1, FLOT2, FN1, FREM2, FUS, FXR1, G3BP1, G3BP2, G6PD, GALNT7, GAPDH, GAPDHS, GART, GCLM, GEMIN5
7. GET3, GFAP, GFM1, GFPT1, GFUS, GGCT, GIPC1, GLO1, GLRX3, GMDS, GNA11, GNA13, GNAI1, GNB2, GOLGA7, GOLPH3, GOT1, GPC1, GPI, GRHPR, GRWD1, GSK3B, GSPT1, GSR, GSTK1, GYS1, GYS2, H1-1, H1-2, H1-3, H1-5, H2AC20, H2AC4, H2AC7, H2AX, H2AZ2, H2BC11, H2BC12, H2BC13, H2BC21, H3C11, H3C15, H4C4, HACD3, HADHB, HAS1, HAT1, HBG1, HCK, HDHD5
8. HEXB, HID1, HIVEP1, HK1, HLA-C, HM13, HMGA1, HMGB1, HMGCS1, HNRNPA0, HNRNPA1, HNRNPA2B1, HNRNPA3, HNRNPD, HNRNPDL, HNRNPF, HNRNPH1, HNRNPH3, HNRNPK, HNRNPR, HOXB3, HPDL, HRAS, HSD17B10, HSD17B4, HSDL2, HSP90AA1, HSP90AB1, HSPA1A, HSPA2, HSPA5, HSPA8, HSPB1, HSPE1, HSPH1, IDH3A, IFI16, IGF2BP3, IGSF8, ILF2, ILF3, IMMT, IMPA1, IMPDH2, IPO11, IPO5, IPO9, ISG15, ITGA2, ITGA3
9. ITGA6, ITGB1, ITGB4, ITGB5, JUP, KARS1, KHSRP, KIF23, KPNA2, KPNA4, KPNB1, KRAS, KRT1, KRT10, KRT12, KRT14, KRT15, KRT16, KRT19, KRT2, KRT28, KRT3, KRT5, KRT71, KRT72, KRT73, KRT74, KRT76, KRT77, KRT79, KRT80, KRT9, KTN1, LAMB1, LAMB3, LAMC1, LAMC2, LAMP2, LANCL1, LANCL2, LAP3, LASP1, LBR, LDHA, LDHAL6B, LDHB, LGALS1, LGALS3BP, LMAN2, LMNA
10. LMNB1, LNPEP, LONP1, LOXL2, LRRC1, LRRC59, LSM12, LSM2, LSR, LYN, MACROH2A1, MAL2, MAPK1, MAPK14, MAPK3, MARCKS, MARK2, MAT2B, MATR3, MBD3L5, MCCC1, MCM4, MCTS1, MDH2, ME1, MELTF, METAP2, MEX3B, MFGE8, MGST3, MIF, MLST8, MMS19, MOGS, MRPS17, MRPS22, MSH2, MSH6, MSMO1, MTA2, MTHFD1, MUC4, MVD, MYADM, MYG1, MYH14, MYH9, MYL12B, MYL6, MYLK
11. MYLK2, MYLK3, MYO18A, MYO1B, MYO1C, MYO3B, MYOF, NAA10, NAA15, NAA50, NACA, NACA2, NANS, NAP1L1, NAPA, NARS1, NCBP1, NCEH1, NDRG3, NEK10, NGLY1, NIBAN1, NKRF, NMT1, NOLC1, NOP2, NOP56, NPLOC4, NPM1, NPTN, NRAS, NSDHL, NUDC, NUDCD1, NUDT5, NUP210, NXN, OAT, OCIAD2, OLA1, OSTC, P4HA1, PABPC1, PABPC4, PACSIN2, PACSIN3, PAFAH1B1, PAFAH1B2, PAFAH1B3, PAICS
12. PAMR1, PARK7, PCBP1, PCBP2, PCID2, PCSK9, PDCD10, PDCD6, PDCD6IP, PDIA4, PDIA6, PDLIM1, PDXK, PEBP1, PEF1, PES1, PFDN2, PFDN5, PFKL, PFKP, PFN1, PFN2, PGAM5, PGK1, PGLS, PHB1, PHLDA1, PHLDA2, PICALM, PIR, PITPNB, PKLR, PKM, PLCE1, PLEC, PLIN3, PLOD3, PLP1, PLP2, PLS1, PLS3, PLSCR1, PLTP, PLXNB2, POTEE, PPA1, PPFIA1, PPIB, PPME1, PPP1CA
13. PPP1CC, PPP1R7, PPP2CA, PPP2R1A, PPP2R1B, PPP2R2A, PPP2R2C, PPP3CA, PPP4C, PPP6C, PRDX1, PRDX2, PRDX4, PRDX5, PRPF19, PRPF38B, PRPS2, PRSS22, PSAP, PSAT1, PSMA1, PSMA2, PSMA3, PSMA4, PSMA6, PSMA7, PSMB2, PSMB3, PSMB6, PSMB8, PSMC3, PSMC4, PSMC5, PSMD10, PSMD12, PSMD13, PSMD5, PSMD6, PTBP1, PTGES3, PTGFRN, PTPA, PTPN1, PTPN18, PTRH2, PUF60, PURB, PUS1, QSOX1, RAB13
14. RAB14, RAB18, RAB1A, RAB1B, RAB21, RAB2A, RAB2B, RAB34, RAB35, RAB39A, RAB43, RAB5A, RAB5C, RAB7A, RAB8A, RAB8B, RAC1, RAC2, RACGAP1, RAD23B, RAF1, RALA, RALY, RALYL, RANGAP1, RAP1A, RAP1B, RAP2B, RBBP7, RCC1, RCC2, RCN1, RFC4, RHOB, RHOC, RHOG, RMDN2, RNF213, RNH1, RNPEP, RP2, RPA1, RPL10, RPL10A, RPL11, RPL12, RPL13, RPL15, RPL17, RPL19
15. RPL21, RPL23A, RPL24, RPL3, RPL30, RPL35, RPL37A, RPL38, RPL7, RPL7A, RPL8, RPL9P8, RPLP2, RPRD1B, RPS10, RPS11, RPS12, RPS13, RPS14, RPS16, RPS17, RPS18, RPS20, RPS23, RPS24, RPS25, RPS27A, RPS29, RPS4Y2, RPS6KA3, RPS6KA6, RPS7, RPS8, RRAS, RRP1B, RSU1, RTCB, RTN4, RUVBL2, S100A10, S100A14, S100A16, S100A8, SACS, SAE1, SAR1A, SAR1B, SCRIB, SCRN1, SDC1
16. SDCBP, SDK2, SEC22B, SEC24C, SEPTIN11, SEPTIN2, SEPTIN6, SEPTIN8, SERPINB1, SERPINB5, SERPINH1, SF3A3, SF3B4, SFN, SFPQ, SFXN1, SGTA, SKIC8, SLC16A1, SLC16A3, SLC25A1, SLC25A4, SLC25A6, SLC29A1, SLC2A1, SLC38A5, SLC39A14, SLC3A2, SLC44A2, SLC6A6, SMC4, SNAP23, SNRPD3, SNU13, SOD1, SORBS3, SPATA7, SPTBN2, SPTBN4, SQSTM1, SRC, SRI, SRM, SRP14, SRP9, SRPRB, SRSF3, SRSF6, SRSF7, SSR1
17. SSR3, SSR4, ST13, STAT1, STAT3, STIP1, STOML2, STUB1, STX4, STXBP3, SULT1A1, SUPT20H, SYNCRIP, SYPL1, TAGLN2, TARDBP, TARS1, TBC1D2, TBCA, TBCB, TCEA1, TCP1, TDP2, TFRC, TGFBI, THBS2, THOC6, TIMP1, TINAGL1, TLN1, TLN2, TM9SF2, TMCO1, TMED2, TMED4, TMEM165, TMEM33, TMEM40, TMEM43, TMX1, TNC, TNFAIP8, TNPO1, TOMM40, TOMM70, TPD52L2, TPI1, TPM1, TPM3, TRA2A
18. TRIM23, TRIM25, TRIP13, TSBP1, TSPAN15, TTBK2, TTLL12, TUBA1A, TUBA1B, TUBA1C, TUBA4A, TUBA8, TUBAL3, TUBB, TUBB3, TUBB6, TUBB8, TUBG1, TUFM, TWF2, TXN, TXNDC17, TXNRD1, TYMP, UBA1, UBA5, UBE2L3, UBE2M, UBQLN2, UBR4, UCHL3, UFD1, UGDH, UGP2, UPP1, UQCRC2, USO1, USP5, USP9X, UTRN, VANGL1, VARS1, VASP, VAT1, VCL, VDAC1, VDAC2, VDAC3, VPS26A, VPS29
19. VTA1, VTN, WARS1, XPNPEP3, XPR1, XRCC6, YARS1, YES1, YKT6, YWHAE, YWHAQ, YWHAZ

Category: Squamous carcinoma cells